Possible Homo sapiens genes, matched automatically to the figure's text: FTH1, NME1, PARP1, KRT15, ACLY, COL14A1, ASAH1, CRABP2, DCN, C4B, MYLK, BLVRA, MVP, CNN2, HSPB1

Caption: The single gene and protein network generated by Approach 3 (Network 1) that demonstrated significance as a clinical relapse predictor following a stringent permutation based test. Nodes correspond to proteins in the Ingenuity Pathway Database. a and b show the network with protein and gene expression overlaid, respectively. In each figure, red and green coloring represents proteins/genes that are up- and down-regulated, respectively, in the laser capture microdissected cancer cells relative to normal epithelium. Nodes in a and b are annotated with the spectral index and log fold change for that protein and gene, respectively.
Paper: Integrated Proteomic, Transcriptomic, and Biological Network Analysis of Breast Carcinoma Reveals Molecular Features of Tumorigenesis and Clinical Relapse. Marcin Imielinski, et al. Mol Cell Proteomics. 2012 Jun;11(6):M111.014910. PMC3433899, Fig. 3
Pathway figure: Single gene and protein network generated by Approach 3 (Network 1) that demonstrated significance as a clinical relapse predictor following a stringent permutation based test
